# PdxQ3 regulon

Organism: Bradyrhizobium japonicum USDA 110
Source: RegPrecise 3
Regulator type: Transcription factor
Size: 1 genes in 1 operons
Method: comparative genomics reconstruction; positions are relative to the first gene's start codon

Regulated operons:
Operon COG5457
  Site: ATTGCACC-(1)-AGAGCAAT-(6)-CTTGCTCC at -107 (score 10.8)
  COG5457 (bll5859): Uncharacterized conserved small protein

Biological process: Pyridoxine/pyridoxal homeostasis
Regulator family: GntR/MocR
Regulator locus tag: blr5860
Regulog: PdxQ3 - Rhizobiales
